Biosynthesis of clavaric acid in Hypholoma sublateritium

Organism: Hypholoma sublateritium (NCBI taxon 71945)
Biosynthetic class: terpene
Locus: EU665687.1
Annotation: completeness unknown, quality questionable.

Compounds
- clavaric acid: C36H58O8, 618.4132 Da; SMILES [H][C@@]1(CC[C@@]2(C)C3=C(CC[C@]12C)[C@@]1(C)C[C@@H](OC(=O)CC(C)(O)CC(O)=O)C(=O)C(C)(C)[C@]1([H])CC3)[C@H](C)CCC(O)C(C)(C)O; database ids npatlas:NPA011462, pubchem:6918349

Genes, in cluster order
- occ (ACF70484.1; 721 aa, + strand): oxidosqualene clavarinone cyclase

References: PMID 19130892, PMID 18096502